Dihydrostreptomycin 3'alpha,6-bisphosphate
KEGG compound C01280

## Properties
Formula: C21H43N7O18P2
Exact mass: 743.2140
Mol weight: 743.55

## Reactions
ATP + Dihydrostreptomycin 6-phosphate <=> ADP + Dihydrostreptomycin 3'alpha,6-bisphosphate (R03395, EC 2.7.1.88)

## Cross-references
PubChem: 4499
ChEBI: 17751
J-GLOBAL: J2.732.098H
